Tacrine
organism not stated, Comparative Toxicogenomics Database, MeSH D013619

Tacrine results in decreased activity of protein:
- ACHE (PMID 26902639)
- BCHE (PMID 28117934)

Tacrine analog results in decreased activity of protein:
- ACHE (PMID 29283199)
